Regulator: CENPB (centromere protein B)
Species: Homo sapiens
Database: CollecTRI2
Regulator class: DNA-binding transcription factor
Content: signed links from curated resources and from text mining of abstracts (ExTRI2); counts in brackets are statements of an increase or a decrease

Activated targets (2):
- EGFR (epidermal growth factor receptor): ExTRI2 (2 up, 0 down); PMID 19714638
- IFNA1 (interferon alpha 1): ExTRI2; PMID 18576347

Repressed targets (1):
- CENPA (centromere protein A): ExTRI2; PMID 35813202

Targets with no sign in the literature, given a positive sign by the database's default rules (2):
- SMARCA4 (SWI/SNF related BAF chromatin remodeling complex subunit ATPase 4): ExTRI2; PMID 22209903
- TRAF1 (TNF receptor associated factor 1): ExTRI2; PMID 33230466
